N-acetylmuramate degradation in Salmonella schwarzengrund (strain CVM19633)

Class: Amino-sugar metabolism

Member: N-acetylmuramic acid 6-phosphate etherase, gene murQ (SeSA_A2814), UniProt B4TS04, EC 4.2.1.126
  N-acetyl-D-muramate 6-phosphate + H2O = N-acetyl-D-glucosamine 6-phosphate + (R)-lactate [RHEA:26410]
  Function: Specifically catalyzes the cleavage of the D-lactyl ether substituent of MurNAc 6-phosphate, producing GlcNAc 6-phosphate and D-lactate. Together with AnmK, is also required for the utilization of anhydro-N-acetylmuramic acid (anhMurNAc) either imported from the medium or derived from its own cell wall murein, and thus plays a role in cell wall recycling.
  Evidence for the pathway: by sequence model
